Type: protein
Organism: Homo sapiens

Curated causal relations that act on it:
1. PPP2CA (Serine/threonine-protein phosphatase 2A catalytic subunit alpha isoform) down-regulates the activity of [this protein] by dephosphorylation at Thr641 (TRHPPVLtPPDQEVI), Ser660 (QSEFEGFsFVNSEFL).
  Evidence (PMID 8749392; Rattus norvegicus): Specifically, the threonine at position 500 (T500) on the activation loop, and T641 and S660 on the carboxyl terminus of protein kinase C beta II are phosphorylated in vivo. T500 and S660 are selectively dephosphorylated in vitro by protein phosphatase 2A to yield an enzyme that is still capable of lipid-dependent activation, whereas all three residues are dephosphorylated by protein phosphatase 1 to yield an inactive enzyme.
  Evidence (PMID 15880462; Rattus norvegicus): Inhibition of PP2A increased phosphorylation at Ser660 that determines calcium sensitivity and activity of PKCbetaII isoform
2. PPP2CB (Serine/threonine-protein phosphatase 2A catalytic subunit beta isoform) down-regulates the activity of [this protein] by dephosphorylation at Ser660 (QSEFEGFsFVNSEFL), Thr641 (TRHPPVLtPPDQEVI).
  Evidence (PMID 15880462; Rattus norvegicus): Inhibition of PP2A increased phosphorylation at Ser660 that determines calcium sensitivity and activity of PKCbetaII isoform
  Evidence (PMID 8749392; Rattus norvegicus): Specifically, the threonine at position 500 (T500) on the activation loop, and T641 and S660 on the carboxyl terminus of protein kinase C beta II are phosphorylated in vivo. T500 and S660 are selectively dephosphorylated in vitro by protein phosphatase 2A to yield an enzyme that is still capable of lipid-dependent activation, whereas all three residues are dephosphorylated by protein phosphatase 1 to yield an inactive enzyme.

Regulated entity: PRKCB
Identifier: P05771-2
Protein name: Protein kinase C beta type